Organism: Homo sapiens
Source: DisGeNet, disease

Members (4):
1. FGFR3, HRAS, NRAS, PIK3CA

Category: Nevus, Keratinocytic, Nonepidermolytic